Organism: Bacillales
Source: RegPrecise 3
Regulator type: Transcription factor
Regulation mode: repressor
Genomes: Bacillus clausii KSM-K16 (5 genes); Bacillus licheniformis DSM 13 (6 genes); Paenibacillus sp. JDR-2 (5 genes); Bacillus amyloliquefaciens FZB42 (3 genes)
Most common sites: TATGTCAACCGGTTGACATA, TATGTCAACCGGATGACATA, TATGTCATCCGGTTGACATA, TATGTCAATCGGTTGACATA, TATGTCAACCGATTGACATA

Regulated gene orthologs, most conserved first:
- sacH (Predicted fructose oligosaccharide ABC transporter, membrane-spanning permease protein): 3 of 4 genomes (ABC3119, BLi04181, Pjdr2_5213)
- sacG (Predicted fructose oligosaccharide ABC transporter, membrane-spanning permease protein 2): 3 of 4 genomes (ABC3118, BLi04180, Pjdr2_5214)
- sacF (Predicted fructose oligosaccharide ABC transporter, substrate-binding protein): 3 of 4 genomes (ABC3117, BLi04182, Pjdr2_5215)
- cscA (Sucrose hydrolase (EC 3.2.1.26)): 3 of 4 genomes (ABC3115, BLi04178, RBAM_031820)
- scrR (Sucrose utilization transcriptional regulator ScrR, LacI family): 3 of 4 genomes (BLi04183, Pjdr2_5212, RBAM_031840)
- sacC (Levanase (EC 3.2.1.65)): 2 of 4 genomes (ABC3116, Pjdr2_5216)
- cscB (Sucrose permease, major facilitator superfamily): 2 of 4 genomes (BLi04179, RBAM_031830)

Regulog: ScrR - Bacillales
Biological process: Sucrose utilization
Effector: Sucrose
Regulator family: LacI
